Possible Mus musculus genes, matched automatically to the figure's text: Tnf, Ad, Pd, Ltp

Caption: Interaction networks of top 30 KEGG pathways according to text-mining. Nodes represent pathways. Node color indicates AD word score denoting average number of AD-related terms per paper, for each pathway. Edges reflect a significant association between two pathways. Edge thicknesses reflect the strength of association. (A) Gene overlap between pathways. Edges represent significant enrichment between pairs of pathways (FDR < 0.05). Node number indicates ranking in the literature. Edge thicknesses reflect significance (–log p-value) of enrichment. (B) Co-expression of pathways. Edges represent canonical correlations as defined by a pathway correlation analysis (PCxN) (). Edge thickness values represent the absolute value of correlation between the two pathways. The figure was generated using the igraph package. The nodes were placed in the two-dimensional coordinates using a forced layout algorithm for the gene overlap network. The co-expression network was aligned to the same layout as the gene overlap network.
Paper: Most Pathways Can Be Related to the Pathogenesis of Alzheimer’s Disease. Sarah L. Morgan, et al. Front Aging Neurosci. 2022;14:846902. PMC9263183, F6
Pathway figure: Most Pathways Can Be Related to the Pathogenesis of Alzheimer’s Disease
